Organism: Homo sapiens

Regulation collected from pathway and interaction resources:
- PLXND1 (Plexin-D1) acts on [this gene product] [HPRD, Lit-BM-17, Ramilowski2015, SPIKE; PMID 17318185]
- Binding partners, no direction known: HAVCR1 [HPRD, SPIKE; PMID 12893810, 16713569, 18617884]

Intercellular roles and location: adhesion, cell adhesion, cell surface, cell surface ligand, extracellular, intracellular, plasma membrane, plasma membrane transmembrane, receptor, transmembrane, transmembrane predicted

Target: SEMA4A
Identifier: Q9H3S1
Protein name: Semaphorin-4A